Hepatitis C Virus Mediated Changes in miRNA-449a Modulates Inflammatory Biomarker YKL40 through Components of the NOTCH Signaling Pathway
Hepatitis C Virus Mediated Changes in miRNA-449a Modulates Inflammatory Biomarker YKL40 through Components of the NOTCH Signaling Pathway. Nayan J. Sarma, et al. PLoS One. 2012;7(11):e50826. PMC3511274, Figure 8

HCV infection results in downregulation of miRNA-449a that leads to upregulation of NOTCH1 eventually results in nuclear stabilization of P65. P65 upregulates YKL40 expression in co-operation with CEBPα in response to TNFα.

Candidate Homo sapiens genes, from OCR of the figure and alias matching: CHI3L1, NOTCH1, CEBPA, TNF
